Organism: Escherichia coli K-12 MG1655
Location: Cell inner membrane; Multi-pass membrane protein
General function: Involved in lipid transporter activity
Specific function: Catalyzes the facilitated diffusion of 2-acyl-glycero-3- phosphoethanolamine (2-acyl-GPE) into the cell

## Gene Ontology
Process: establishment of localization; transmembrane transport; transport

## References
PMID 11258796, PMID 11206551

Protein: Lysophospholipid transporter lplT (lplT, Z4153, UniProt Q8X4N7)